Nongenomic signaling of aldosterone in mouse OMCD intercalated cells to stimulate H+-ATPase activity
Aldosterone stimulates vacuolar H+-ATPase activity in renal acid-secretory intercalated cells mainly via a protein kinase C-dependent pathway. Christian Winter, et al. Am J Physiol Cell Physiol. 2011 Nov;301(5):C1251-C1261. PMC3213922, Fig. 8

Model of nongenomic signaling of aldosterone in mouse OMCD intercalated cells to stimulate H+-ATPase activity. Aldosterone stimulates H+-ATPase activity through a major pathway requiring Gαq proteins, phospholipase C, intracellular Ca2+, PKC, and ERK1/2. A second interlinked pathway involves cAMP and PKA. The PKA-dependent pathway is likely upstream of PKC and ERK1/2 because inhibition of this pathway blocks the cAMP/PKA-dependent stimulation of H+-ATPase activity. Chelation of Ca2+ may interfere at several stages because Ca2+ may be involved in stimulation of PKC isoforms as well as in the exocytic insertion of H+-ATPases into the membrane, which has been shown earlier to occur during stimulation of H+-ATPase activity (, ). Inhibitors and activators of signaling molecules used in this study are shown in italics.

Text mining of the figure suggests these Homo sapiens genes: PRKAR1A, PLCD1, PLCD4, PLCG1, PRKACG, PRKCE, PLCE1, PLCZ1, PLCG2, PLCB2, PLCB3, PLCD3, MAPK3, PRKACA, PRKCD, PRKAR2A, PLCB4, ITGB1, PRKAR1B, PRKACB, PRKCG, PRKAR2B, PRKCA, PLCB1, PRKCI, PRKD3, PRKCQ, PRKCB, PRKCZ, MAPK1, PRKCH
